Organism: Saccharomyces cerevisiae
Category: Metabolite Pathway / Metabolic

Summary
The degradation of isoleucine starts either in the mitochondria or the cytosol. L-isoleucine reacts with 2-oxoglutarate through a branch-chain amino acid aminotransferase resulting in the release of L-glutamate and 3-methyl-2-oxopentanoate. The latter compound reacts with 2-oxoisovalerate carboxy-lyase resulting in the release of carbon dioxide and methylbutanal. Methylbutanal can then be turned into methylbutanol through a alcohol dehydrogenase

Proteins
pyruvate decarboxylase 2 (PDC5, P16467); alcohol dehydrogenase subunit I (ADH7, P25377); Pyruvate decarboxylase isozyme 1 (PDC1, P06169); Pyruvate decarboxylase isozyme 3 (PDC6, P26263); alcohol dehydrogenase subunit 2 (ADH6, Q04894); Branched-chain-amino-acid aminotransferase, cytosolic (BAT2, P47176); Branched-chain-amino-acid aminotransferase, mitochondrial (BAT1, P38891)

Metabolites
()-2-Methylbutanal; (S)-2-Methyl-1-butanol; (S)-3-methyl-2-oxopentanoate; Carbon dioxide; Hydrogen Ion; L-Glutamic acid; L-Isoleucine; NAD; NADH; Oxoglutaric acid

Reactions and transport
1. L-Isoleucine + Oxoglutaric acid => L-Glutamic acid + (S)-3-methyl-2-oxopentanoate; catalysed by Branched-chain-amino-acid aminotransferase, mitochondrial (BAT1)
2. Transport: (S)-3-methyl-2-oxopentanoate [Mitochondrial Matrix] => (S)-3-methyl-2-oxopentanoate [Cytosol]
3. (S)-3-methyl-2-oxopentanoate + Hydrogen Ion => ()-2-Methylbutanal + Carbon dioxide; catalysed by pyruvate decarboxylase (PDC1, PDC5, PDC6)
4. ()-2-Methylbutanal + NADH + Hydrogen Ion => (S)-2-Methyl-1-butanol + NAD; catalysed by alcohol dehydrogenase (ADH7, ADH6)
5. L-Isoleucine + Hydrogen Ion => (S)-3-methyl-2-oxopentanoate + Carbon dioxide; catalysed by Branched-chain-amino-acid aminotransferase, cytosolic (BAT2)

References
PMID 10989420, PMID 10753893, PMID 12499363, PMID 8702755, PMID 8798704, PMID 10989445, PMID 9546164, PMID 8091229, PMID 24374639, PMID 8641269, PMID 3537965, PMID 2185016, PMID 8866484, PMID 10338141, PMID 9169871, PMID 1744053, PMID 9169869, PMID 1574125, PMID 12423374, PMID 9169872, PMID 12554944

Pathway: Isoleucine Degradation (SMP0002390, PW002491)